Relations of Homo sapiens TDO2 in HumanCyc, through Pathway Commons
Pathway Commons derived these pairs by rule from the database's reactions. Any PMIDs belong to those reactions, and may not test the pair.

TDO2 catalyses a step that follows the step catalysed by SLC3A2 [PMID 18027945, 18370401]; SLC7A5 [PMID 8666386, 14770309, 14770310, 18027945, 18370401]; SLC7A8 [PMID 18027945, 18370401].